N-acetyl-beta-D-mannosamine (cpd27563) in ModelSEED biochemistry

formula C8H15NO6, charge 0, mass 221.0; SMILES CC(=O)N[C@H]1[C@@H](O)[C@H](O)[C@@H](CO)O[C@H]1O; InChIKey OVRNDRQMDRJTHS-OZRXBMAMSA-N

Synonyms: beta-ManNAc

MetaCyc N-ACETYL-BETA-D-MANNOSAMINE, N-ACETYL-D-MANNOSAMINE; BiGG acmana

Formed in:
- H2O [inside] + ATP [inside] + N-acetyl-beta-D-mannosamine [outside] => ADP [inside] + Phosphate [inside] + H+ [inside] + N-acetyl-beta-D-mannosamine [inside] (rxn18471, EC 3.6.3.17)
- Neu5Ac <=> Pyruvate + N-acetyl-beta-D-mannosamine (rxn19038, EC 4.1.3.3)
- H2O + UDP-N-acetylglucosamine => UDP + H+ + N-acetyl-beta-D-mannosamine (rxn25962, EC 5.1.3.14)
- N-acetyl-beta-D-mannosamine [outside] <=> N-acetyl-beta-D-mannosamine [inside] (rxn29482)
- H+ [outside] + N-acetyl-beta-D-mannosamine [outside] <=> H+ [inside] + N-acetyl-beta-D-mannosamine [inside] (rxn29659)
- N-Acetyl-beta-neuraminate <=> Pyruvate + N-acetyl-beta-D-mannosamine (rxn42933, EC 4.1.3.3)
Consumed in:
- H2O + Phosphoenolpyruvate + N-acetyl-beta-D-mannosamine => Phosphate + Neu5Ac (rxn20230, EC 2.5.1.56)
- ATP + N-acetyl-beta-D-mannosamine <=> ADP + H+ + N-Acetylmannosamine 6-phosphate (rxn20272, EC 2.7.1.60)
- N-acetyl-beta-D-mannosamine <=> N-Acetyl-beta-D-glucosamine (rxn20718, EC 5.-.-.-)
- Phosphoenolpyruvate [inside] + N-acetyl-beta-D-mannosamine [outside] <=> Pyruvate [inside] + N-Acetylmannosamine 6-phosphate [inside] (rxn29181)